MMP2-MMP14

Organism: Homo sapiens

Subunits
Matrix metalloproteinase-14 (MMP14, UniProt P50281), EC 3.4.24.80. Seems to specifically activate progelatinase A. May thus trigger invasion by tumor cells by activating progelatinase A on the tumor cell surface
72 kDa type IV collagenase (MMP2, UniProt P08253), EC 3.4.24.24. PEX, the C-terminal non-catalytic fragment of MMP2, posseses anti-angiogenic and anti-tumor properties and inhibits cell migration and cell adhesion to FGF2 and vitronectin. Ligand for integrinv/beta3 on the surface of blood vessels

Regulation
MMP2-MMP14 activates (+) Proheparin-binding EGF-like growth factor